Receptor: GSO2
Organism: Arabidopsis thaliana
Protein name: LRR receptor-like serine/threonine-protein kinase GSO2

Ligands in cell-cell communication lists:
ALE1: listed by PlantPhoneDB; from STRING
AT2G16385: listed by PlantPhoneDB; from literature
AT4G34600: listed by PlantPhoneDB; from literature